# TCF3
Type: protein
Organism: Homo sapiens
Identifier: P15923
Protein name: Transcription factor E2-alpha

Curated causal relations that act on it:
- RANBP17 (Ran-binding protein 17) up-regulates TCF3 by binding.
  Evidence (PMID 20503194; Homo sapiens): Yeast two-hybrid, mammalian two-hybrid, and co-immunoprecipitation analyses demonstrate specific interaction of e12 with ranbp17, a novel member of the importin-beta superfamily;this interaction maps to the crm1 homology region of ranbp17. Ectopic expression of ranbp17 leads to a approximately 3-fold increase in e2a/myod mediated transactivation of an e-box regulated luciferase reporter gene.
- CSNK1E (Casein kinase I isoform epsilon) up-regulates TCF3 by phosphorylation.
  Evidence (PMID 11524435; Homo sapiens): Tcf3 is a substrate for both glycogen synthase kinase (gsk) 3 and casein kinase (ck) 1epsilon, and phosphorylation of tcf3 by ckiepsilon stimulates its binding to beta-catenin, an effect reversed by gsk3.
- MAPK11 (Mitogen-activated protein kinase 11) up-regulates TCF3 by phosphorylation at Ser139 (LNSPGPLsPSGMKGT).
  Evidence (PMID 15719023; Homo sapiens, muscle; p38 MAPK in particular phosphorylates Ser140 of E47. Its been observed that phosphorylation of E47 improves its ability to form heterodimers with Myod transcription factor): Here we show that p38 mapk, whose activity is essential for myogenesis, regulates myod/e47 heterodimerization. Phosphorylation of e47 at ser140 by p38 induces myod/e47 association and activation of muscle-specific transcription, while the nonphosphorylatable e47 mutant ser140ala fails to heterodimerize with myod and displays impaired myogenic potentia
- MAPK14 (Mitogen-activated protein kinase 14) up-regulates the activity of TCF3 by phosphorylation at Ser139 (LNSPGPLsPSGMKGT).
  Evidence (PMID 15719023; Homo sapiens, muscle): Here we show that p38 mapk, whose activity is essential for myogenesis, regulates myod/e47 heterodimerization. Phosphorylation of e47 at ser140 by p38 induces myod/e47 association and activation of muscle-specific transcription
- MAPKAPK2 (MAP kinase-activated protein kinase 2) up-regulates TCF3 by phosphorylation.
  Evidence (PMID 20626350; Homo sapiens): Neverthless, some transcription factors, such as e47, er81, srf and creb are also phosphorylated by mk2
- PAK5 (Serine/threonine-protein kinase PAK 5) up-regulates the activity of TCF3 by phosphorylation at Ser39 (NGKGRPAsLAGAQFG).
  Evidence (PMID 26212009; Homo sapiens, breast cancer cell): The p21-activated kinase 5 (PAK5) is overexpressed in advanced cancer and the transcription factor E47 is a direct repressor of E-cadherin and inducer of epithelial-mesenchymal transition (EMT).  In this study, we found that PAK5-mediated E47 phosphorylation promoted EMT in advanced colon cancer. PAK5 interacted with E47 and phosphorylated E47 on Ser39 under hepatocyte growth factor (HGF) stimulation
- DTX1 (E3 ubiquitin-protein ligase DTX1) down-regulates TCF3 (indirect).
  Evidence (PMID 9528794; Homo sapiens, B-lymphocyte): Our experiments indicate that deltex expression alone is suffcient to inhibit e47.
- ID1 (DNA-binding protein inhibitor ID-1) down-regulates the activity of TCF3 by binding; target in MYOD/E12E47.
  Evidence (PMID 9242638; Mus musculus, C3H10T1/2 cell; 2): All three Ids bound with high affinity to E proteins .Each Id was able to disrupt the ability of E protein-MyoD complexes to transactivate from a muscle creatine kinase reporter construct in vivo.
- ID2 (DNA-binding protein inhibitor ID-2) down-regulates the activity of TCF3 by binding; target in MYOD/E12E47.
  Evidence (PMID 9242638; Mus musculus, C3H10T1/2 cell; 2): All three Ids bound with high affinity to E proteins .Each Id was able to disrupt the ability of E protein-MyoD complexes to transactivate from a muscle creatine kinase reporter construct in vivo.
- ID3 (DNA-binding protein inhibitor ID-3) down-regulates the activity of TCF3 by binding; target in MYOD/E12E47.
  Evidence (PMID 9242638; Mus musculus, C3H10T1/2 cell; 2): All three Ids bound with high affinity to E proteins .Each Id was able to disrupt the ability of E protein-MyoD complexes to transactivate from a muscle creatine kinase reporter construct in vivo.
- MSC (Musculin) down-regulates the activity of TCF3 by binding.
  Evidence (PMID 9584154; Homo sapiens, B-lymphocyte; 2): ABF-1 contains a transcriptional repression domain and is capable of inhibiting the transactivation capability of E47 in mammalian cells.
- NOTCH1 (Neurogenic locus notch homolog protein 1) down-regulates TCF3 by binding.
  Evidence (PMID 9528794; Homo sapiens, B-lymphocyte): We provide evidence that notch and deltex may act on e47 by inhibiting signaling through ras because (i) full e47 activity was found to be dependent on ras and (ii) both notch and deltex inhibited gal4-jun, a hybrid transcription factor whose activity is dependent on signaling from ras to sapk/jnk.
- NOTCH2 (Neurogenic locus notch homolog protein 2) down-regulates TCF3 by binding.
  Evidence (PMID 9528794; Homo sapiens): In an effort to identify processes that regulate e47, and potentially b-cell development, we found that activated notch1 and notch2 effectively inhibit e47 activity.
- ERK1/2 (protein family: MAPK3, MAPK1) destabilizes TCF3 by phosphorylation.
  Evidence (PMID 14592976; Mus musculus, NIH-3T3 cell; inferred from 70% family members): Notch-induced degradation requires phosphorylation of E47 by p42/p44 MAP kinases.  Wild_type E47 but not the Mm mutant reacted to the antibodies, suggesting that E47 is at least phosphorylated at the M2 site (Figure 3A) anti_phospho_M2 peptide (SSPSpTPVGSPQG)
- Gbeta (protein family: GNB5, GNB3, GNB1, GNB2, GNB4) destabilizes TCF3 by phosphorylation.
  Evidence (PMID 14592976; Mus musculus, NIH-3T3 cell; inferred from 70% family members): Notch-induced degradation requires phosphorylation of E47 by p42/p44 MAP kinases.  Wild_type E47 but not the Mm mutant reacted to the antibodies, suggesting that E47 is at least phosphorylated at the M2 site (Figure 3A) anti_phospho_M2 peptide (SSPSpTPVGSPQG)
- HIPK2 (Homeodomain-interacting protein kinase 2) down-regulates the activity of TCF3 by phosphorylation.
  Evidence (PMID 21285352; Homo sapiens): This result provides a mechanistic explanation for the context-dependent function of HIPK2 in Wnt signaling
- MAP3K10 (Mitogen-activated protein kinase kinase kinase 10) down-regulates TCF3 by phosphorylation at Ser359 (SPSTPVGsPQGLAGT), Ser379 (AGAPGALsPSYDGGL), Ser352 (SSNNFSSsPSTPVGS), Ser341 (KALASIYsPDHSSNN), Thr355 (NFSSSPStPVGSPQG).
  Evidence (PMID 19801649; Homo sapiens): Mlk2 inhibits e47 transactivation activity on the trkb promote
- MAPK1 (Mitogen-activated protein kinase 1) destabilizes TCF3 by phosphorylation at Thr355 (NFSSSPStPVGSPQG).
  Evidence (PMID 14592976; Mus musculus): Notch-induced degradation requires phosphorylation of E47 by p42/p44 MAP kinases.  Wild_type E47 but not the Mm mutant reacted to the antibodies, suggesting that E47 is at least phosphorylated at the M2 site (Figure 3A) anti_phospho_M2 peptide (SSPSpTPVGSPQG)
- MAPK3 (Mitogen-activated protein kinase 3) destabilizes TCF3 by phosphorylation at Thr355 (NFSSSPStPVGSPQG).
  Evidence (PMID 14592976; Mus musculus): Notch-induced degradation requires phosphorylation of E47 by p42/p44 MAP kinases.  Wild_type E47 but not the Mm mutant reacted to the antibodies, suggesting that E47 is at least phosphorylated at the M2 site (Figure 3A) anti_phospho_M2 peptide (SSPSpTPVGSPQG)